Nisoldipine Action Pathway (SMP0000381, PW000396)

Organism: Homo sapiens
Category: Metabolite Pathway / Drug Action

Summary
Nisoldipine (also known as Sular or Nisocor) is a dihydropyridine calcium channel blocker that may be used for treatment of hypertension, chronic stable angina and Prinzmetal's variant angina. Nisoldipine binds the major channel in muscle cells: L-type calcium channels. Binding of Nisoldipine on L-type calcium channels can change channels' confirmation to its inactive form, so that the channel couldn't faciltate the influx of calcium ions, which leads to decreased arterial smooth muscle contractility and subsequent vasoconstriction. Activated mysoin light chain kinase (MLCK) is required for muscle contraction since it can catalyze the phosphorylation of the regulatory light chain subunit of myosin. Without calcium ions in muscle cell, calmodulin couldn't form the calcium-bound calmodulin, which is required for binding and activating MLCK. Lack of initial influx of calcium can also reduce the level of contractile activity of muscle cells and results in vasodilation, which ultimately lead to overall decresing in blood pressure.

Reactions
1. Transport: 3 Sodium [Extracellular Space] + Calcium [Cytosol] => Calcium [Extracellular Space] + 3 Sodium [Cytosol]; transporter: Sodium/calcium exchanger 1 (SLC8A1)
2. Transport: Potassium [Cytosol] => Potassium [Extracellular Space]; transporter: Potassium channel subfamily K member 1 (KCNK1), ATP-sensitive inward rectifier potassium channel (IKATP) (KCNJ8, ABCC8, KCNJ11, ABCC9), Voltage-gated rapid delayed rectifying potassium channel (IKr) (KCNE2, KCNH2, ALG10B), Inward rectifier potassium channel (IK1) (KCNJ2, KCNJ4), Voltage-gated slow delayed rectifying potassium channel (IK5) (KCNQ1, KCNE1), Voltage-gated ultra rapid delayed rectifying potassium channel (DLG1, KCNA5), Voltage-gated rapidly activating transient outward delayed rectifying potassium channel (IKto) (KCNIP2, KCND3), Acetylcholine-activated potassium channel (IKACh) (KCNJ5, KCNJ3)
3. Transport: Sodium [Extracellular Space] + Potassium [Cytosol] => Sodium [Cytosol] + Potassium [Extracellular Space]; transporter: Potassium/sodium hyperpolarization-activated cyclic nucleotide-gated channel 4 (HCN4)
4. Transport: 3 Sodium [Cytosol] + 2 Potassium [Extracellular Space] => 3 Sodium [Extracellular Space] + 2 Potassium [Cytosol]; transporter: Sodium/potassium ATPase (ATP1B2, ATP1A1, ATP1B1, FXYD2, ATP1A4, ATP1A2, ATP1B3, ATP1A3)
5. Transport: Sodium [Extracellular Space] => Sodium [Cytosol]; transporter: Voltage-gated sodium channel (INa) (SCN5A, SNTB1, SNTB2, SNTA1)
6. Transport: Calcium [Extracellular Space] => Calcium [Cytosol]; transporter: Voltage-gated T-type calcium channel (ICaT) (CACNA1G, CACNA1H), Voltage-depenent L-type calcium channel (CACNA2D2, CACNB1, CACNA1C)
7. Transport: Calcium [Cytosol] => Calcium [sarcoplasmic reticulum]; transporter: Ryanodine receptor 2 (RYR2)
8. Adenosine triphosphate [Cardiomyocyte, Cytosol] + Water [Cardiomyocyte, Cytosol] + Calcium [Cardiomyocyte, Cytosol] => Adenosine diphosphate [Cardiomyocyte, Cytosol] + Phosphate [Cardiomyocyte, Cytosol] + Calcium [Cardiomyocyte, sarcoplasmic reticulum]; catalysed by Sarcoplasmic/endoplasmic reticulum calcium ATPase 2 (ATP2A2) in sarcoplasmic reticulum; EC 3.6.3.8
9. Troponin + Calcium => Calcium_Troponin; in Cytoplasm

Regulation
Inhibition (-): Inhibition of Voltage-depenent L-type calcium channel; Nisoldipine [Extracellular Space]; Voltage-depenent L-type calcium channel (CACNA2D2, CACNA1C, CACNB1) [Cell Membrane]
Activation (+): cAMP-dependent protein kinase catalytic subunit alpha (PRKACA) [Cytosol]; cAMP-dependent protein kinase type I-alpha regulatory subunit (PRKAR1A) [Cytosol]; G-protein signalling cascade; Beta-1 adrenergic receptor (ADRB1) [Cell Membrane]
Activation (+): cAMP-dependent protein kinase catalytic subunit alpha (PRKACA) [Cytosol]; cAMP-dependent protein kinase catalytic subunit alpha activates Voltage-depenent L-type calcium channel; Voltage-depenent L-type calcium channel (CACNA2D2, CACNA1C, CACNB1) [Cell Membrane]
Activation (+): cAMP-dependent protein kinase catalytic subunit alpha (PRKACA) [Cytosol]; cAMP-dependent protein kinase catalytic subunit alpha activates Ryanodine receptor 2; Ryanodine receptor 2 (RYR2) [sarcoplasmic reticulum]
Activation (+): Calcium [Cytosol]; Calcium activates Ryanodine receptor 2; Ryanodine receptor 2 (RYR2) [sarcoplasmic reticulum]
Activation (+): G-protein signalling cascade; Muscarinic acetylcholine receptor M2 (CHRM2) [Cell Membrane]; Acetylcholine-activated potassium channel (IKACh) (KCNJ5, KCNJ3)
Inhibition (-): Cardiac phospholamban inhibits Sarcoplasmic/endoplasmic reticulum calcium ATPase 2; Sarcoplasmic/endoplasmic reticulum calcium ATPase 2 (ATP2A2); Cardiac phospholamban (PLN) [sarcoplasmic reticulum]
[Calcium:Troponin] activates (+) Tropomyosin (TPM1, TPM2)

Linked pathways
Muscle Contraction via Tropomyosin; Inhibition of Voltage-depenent L-type calcium channel; G-protein signalling cascade; Cardiac phospholamban inhibits Sarcoplasmic/endoplasmic reticulum calcium ATPase 2; cAMP-dependent protein kinase catalytic subunit alpha activates Voltage-depenent L-type calcium channel; cAMP-dependent protein kinase catalytic subunit alpha activates Ryanodine receptor 2; Calcium activates Ryanodine receptor 2

Proteins
Sodium/potassium-transporting ATPase subunit alpha-3 (ATP1A3, P13637); Ryanodine receptor 2 (RYR2, Q92736); ATP-binding cassette sub-family C member 8 (ABCC8, Q09428); Sodium channel protein type 5 subunit alpha (SCN5A, Q14524); ATPase, (Na+)/K+ transporting, beta 4 polypeptide (B7ZKV8); Sodium/potassium-transporting ATPase subunit gamma (FXYD2, P54710); Beta-1-syntrophin (SNTB1, Q13884); Troponin; ATP-binding cassette sub-family C member 9 (ABCC9, O60706); Sodium/potassium-transporting ATPase subunit beta-3 (ATP1B3, P54709); Potassium voltage-gated channel subfamily A member 5 (KCNA5, P22460); Disks large homolog 1 (DLG1, Q12959); Sarcoplasmic/endoplasmic reticulum calcium ATPase 2 (ATP2A2, P16615); Sodium/calcium exchanger 1 (SLC8A1, P32418); Inward rectifier potassium channel 2 (KCNJ2, P63252); Muscarinic acetylcholine receptor M2 (CHRM2, P08172); cAMP-dependent protein kinase catalytic subunit alpha (PRKACA, P17612); Sodium/potassium-transporting ATPase subunit beta-1 (ATP1B1, P05026); Sodium/potassium-transporting ATPase subunit beta-2 (ATP1B2, P14415); Voltage-dependent L-type calcium channel subunit alpha-1C (CACNA1C, Q13936); Potassium voltage-gated channel subfamily H member 2 (KCNH2, Q12809); Beta-2-syntrophin (SNTB2, Q13425); Alpha-1-syntrophin (SNTA1, Q13424); Potassium voltage-gated channel subfamily KQT member 1 (KCNQ1, P51787); Sodium/potassium-transporting ATPase subunit alpha-4 (ATP1A4, Q13733); Cardiac phospholamban (PLN, P26678); Potassium/sodium hyperpolarization-activated cyclic nucleotide-gated channel 4 (HCN4, Q9Y3Q4); Sodium/potassium-transporting ATPase subunit alpha-1 (ATP1A1, P05023); Voltage-dependent calcium channel subunit alpha-2/delta-2 (CACNA2D2, Q9NY47); Voltage-dependent T-type calcium channel subunit alpha-1G (CACNA1G, O43497); ATP-sensitive inward rectifier potassium channel 11 (KCNJ11, Q14654); Voltage-dependent T-type calcium channel subunit alpha-1H (CACNA1H, O95180); Voltage-dependent L-type calcium channel subunit beta-1 (CACNB1, Q02641); Beta-1 adrenergic receptor (ADRB1, P08588); cAMP-dependent protein kinase type I-alpha regulatory subunit (PRKAR1A, P10644); Potassium voltage-gated channel subfamily E member 1 (KCNE1, P15382); Kv channel-interacting protein 2 (KCNIP2, Q9NS61); Potassium voltage-gated channel subfamily E member 2 (KCNE2, Q9Y6J6); G protein-activated inward rectifier potassium channel 1 (KCNJ3, P48549); G protein-activated inward rectifier potassium channel 4 (KCNJ5, P48544); Inward rectifier potassium channel 4 (KCNJ4, P48050); Potassium voltage-gated channel subfamily D member 3 (KCND3, Q9UK17); Potassium channel subfamily K member 1 (KCNK1, O00180); Sodium/potassium-transporting ATPase subunit alpha-2 (ATP1A2, P50993); ATP-sensitive inward rectifier potassium channel 8 (KCNJ8, Q15842); Putative Dol-P-Glc:Glc(2)Man(9)GlcNAc(2)-PP-Dol alpha-1,2-glucosyltransferase (ALG10B, Q5I7T1); Tropomyosin beta chain (TPM2, P07951); Tropomyosin alpha-1 chain (TPM1, P09493)

Metabolites
Adenosine diphosphate; Adenosine triphosphate; Calcium; Nisoldipine; Phosphate; Potassium; Sodium; Water

References
PMID 1316612, PMID 8392192, PMID 7959794, PMID 9880589, PMID 10766861, PMID 10762351, PMID 1385409, PMID 1309651, PMID 7916667, PMID 2430951, PMID 7536695, PMID 14702039, PMID 12953268, PMID 12539047